Relations of Homo sapiens KRT17 in Comparative Toxicogenomics Database, through Pathway Commons
Pathway Commons computed the links between genes from records about chemicals. Many just mean that two genes share a chemical or a treatment in the cited papers.

KRT17 has its expression controlled by ESR2 [PMID 19059307]; NOG [PMID 27188386].
KRT17 has its state changed by ABCB1 [PMID 23896426, 25728017]; ABCG2 [PMID 23896426, 37660740]; ALAD [PMID 16341691, 19515364, 20510440, 23896426, 30025905, 30081045]; ALDH2 [PMID 23896426, 28212632]; AQP7 [PMID 11972053, 32406909]; AQP9 [PMID 11972053, 19341753, 32406909]; AS3MT [PMID 28537708, 32406909]; BACH1 [PMID 23896426, 36096218]; CASP6; CTSL [PMID 23968587, 32406909]; ESR1 [PMID 23896426, 31689473]; GCLC [PMID 23896426]; GCLM [PMID 23896426, 25728017]; GSTO1 [PMID 16930657, 32406909]; GSTT1 [PMID 23896426, 25728017]; HECTD4 [PMID 23896426, 28212632]; MT1A [PMID 22995156, 23896426]; MT2A [PMID 20303360, 21328412, 22005883, 23896426]; MYL2 [PMID 23896426, 28212632]; OGA; PNP [PMID 12928150, 19248796, 32406909]; SLC11A2 [PMID 12388109, 22562489, 23896426, 25483413, 28904291]; SLC39A14 [PMID 23896426, 28904291]; SLC39A8 [PMID 22345571, 23896426, 26102734, 34822840]; SLC47A1 [PMID 23896426, 27871888].
KRT17 has its state changed by SLC47A2 [PMID 23896426, 27871888]; SLC4A7 [PMID 17687451, 23896426]; SLCO1B1 [PMID 16479312, 32406909]; STIM1 [PMID 23896426, 24953315]; TNF [PMID 22345571, 23896426]; TRPC1 [PMID 23896426, 24953315]; TRPM7 [PMID 23896426, 32080757]; TRPV5 [PMID 23896426, 23968883]; TRPV6 [PMID 21146870, 23896426, 23968883]; VDR [PMID 19515364, 20692022, 23433214, 23896426].
KRT17 is affected by 1,1,1-Trichloro-2-(o-chlorophenyl)-2-(p-chlorophenyl)ethane [PMID 19371625]; 1-chloro-2,4-dinitrobenzene; 17beta-estradiol [PMID 19484750, 19619570, 23019147, 31614463]; 2,3,7,8-tetrachlorodibenzodioxine [PMID 11489354, 17035482, 17942748, 19619570, 20106945, 21632981 and 2 more]; 5-fluorouracil [PMID 16584549]; 6-bromoindirubin-3'-oxime [PMID 37116855]; 8'-apo-beta,psi-caroten-8'-al [PMID 17034753]; 9-cis-retinoic acid [PMID 15982314]; Lactic Acid [PMID 30851411]; N(alpha)-methyl-L-tryptophan [PMID 31054353]; N-methyl-N'-nitro-N-nitrosoguanidine [PMID 12634122]; N-nitrosodiethylamine [PMID 21527772]; S-(1,2-dichlorovinyl)-L-cysteine [PMID 35811015]; Selenium [PMID 19244175]; XAV939 [PMID 37116855]; aflatoxin B1 [PMID 22100608]; all-trans-4-oxoretinoic acid [PMID 15982314]; all-trans-retinoic acid [PMID 15982314, 16604517]; amiodarone [PMID 19774075]; antimycin A [PMID 33512557]; arsenite(3-) [PMID 32406909]; atrazine [PMID 22378314]; benzo[a]pyrene [PMID 20064835, 20106945, 21632981, 22316170, 23735875, 27901495 and 1 more]; benzo[a]pyrene diol epoxide I [PMID 20382639]; bexarotene [PMID 17178900].
KRT17 is affected by bis(2-chloroethyl) sulfide [PMID 18342354]; bis(2-ethylhexyl) phthalate [PMID 31163220]; bisphenol A [PMID 19371625, 25181051, 28780062, 32156529, 33243503, 36232920]; cadmium atom [PMID 24376830]; cadmium sulfate [PMID 12064557, 14676411, 21783983]; calcipotriol [PMID 7508215]; calcitriol [PMID 7508215]; carmustine [PMID 15980968]; cisplatin [PMID 27594783]; copper(II) sulfate [PMID 19549813]; cyclosporin A [PMID 25562108]; deguelin [PMID 33512557]; diazinon [PMID 22964155]; diethylstilbestrol [PMID 19371625]; dorsomorphin [PMID 27188386]; entinostat [PMID 27188386]; enzyme inhibitor [PMID 23301498]; ethyl methanesulfonate [PMID 23649840]; formaldehyde [PMID 23649840]; genistein [PMID 19371625, 32186404]; hydralazine [PMID 17183730]; iron dichloride [PMID 35984750]; isotretinoin [PMID 15982314, 18769122]; lead(0); leflunomide [PMID 28988120].
KRT17 is affected by lipopolysaccharide [PMID 35811015]; malathion [PMID 37047231]; methyl methanesulfonate [PMID 23649840]; nickel sulfate [PMID 22714537]; phenylmercury acetate [PMID 26272509, 27188386]; progesterone [PMID 18037150, 22238285]; raloxifene hydrochloride [PMID 19059307]; silicon dioxide [PMID 23806026]; simvastatin [PMID 17428261]; sodium arsenite [PMID 19524636, 22714537, 29361514, 34032870, 37682722]; sulforaphane [PMID 31838189]; sulindac sulfide [PMID 16184548]; tamoxifen [PMID 19059307]; trametinib [PMID 37116855]; triclosan [PMID 30510588]; urethane [PMID 28818685]; valproic acid [PMID 17183730, 23179753, 25064622, 25979313, 29154799]; zearalenone [PMID 19371625].
KRT17 is in a complex with G3BP1.